# IGFBP3 (insulin like growth factor binding protein 3)

Organism: Homo sapiens
Source: OmniPath curated transcription factor targets

Targets, with the resources that list them (4):
- MAPK1 (mitogen-activated protein kinase 1): KEGG
- GSK3B (glycogen synthase kinase 3 beta): KEGG
- MTOR (mechanistic target of rapamycin kinase): KEGG
- EPHB2 (EPH receptor B2): KEGG
